Pathway figure: Amphiphilic Cationic Triscyclometalated Iridium(III) Complex–Peptide Hybrids Induce Paraptosis-like Cell Death of Cancer Cells via an Intracellular Ca2+-Dependent Pathway
Paper: Amphiphilic Cationic Triscyclometalated Iridium(III) Complex–Peptide Hybrids Induce Paraptosis-like Cell Death of Cancer Cells via an Intracellular Ca2+-Dependent Pathway. Kenta Yokoi, et al. ACS Omega. 2020 Mar 31;5(12):6983-7001. PMC7114882, F18

Caption: .
